MNXR163023: TNT nitroreductase Meisenheimer dihydride complex forming

Reaction: 2 2 4 6 trinitrotoluene Meisenheimer dihydride complex (MNXM1094297) + NADP(+) (MNXM5) = 2 2 4 6 Trinitrotoluene Meisenheimer monohydride complex (MNXM1094298) + NADPH (MNXM738702)
Not balanced or not checked.

The same reaction in each source database:
- BiGG TNTR4 (TNT nitroreductase Meisenheimer dihydride complex forming): Nicotinamide adenine dinucleotide phosphate + 2 2 4 6 trinitrotoluene  Meisenheimer dihydride complex = H+ + Nicotinamide adenine dinucleotide phosphate - reduced + 2 2 4 6 Trinitrotoluene Meisenheimer monohydride complex
